Proton Pump Inhibitor Therapy for Eosinophilic Esophagitis: History, Mechanisms, Efficacy, and Future Directions
Proton Pump Inhibitor Therapy for Eosinophilic Esophagitis: History, Mechanisms, Efficacy, and Future Directions. James P Franciosi, et al. J Asthma Allergy. 2022;15:281-302. PMC8892718, F3

Proposed mechanisms of PPI efficacy for EoE. (A) Anti-Secretory Mechanism: Hypothesizes that the integrity of the esophageal epithelium is compromised by exposure to gastric acid leading to ingress of antigens and activation of an immune response. Acid suppression by PPIs allows the esophageal epithelium to heal facilitating resolution of inflammation. (B) Anti-Inflammatory Mechanisms: 1.) PPIs block expression of cell surface adhesion molecules, inhibiting migration of inflammatory cells to the esophageal epithelium; 2.) PPIs block STAT6 mediated expression of eotaxin-3 reducing recruitment of eosinophils to the esophageal epithelium; 3.) PPIs can stimulate the aryl hydrocarbon receptor normalizing expression of genes involved in barrier function including, filaggrin, loricrin, and involucrin through inhibition of the IL-4/IL-13-STAT6 pathway; 4.) PPIs can inhibit the activity of ATP12A, the non-gastric P2-type H+, K+-ATPase. IL-4 mediated induction of eotaxin-3 secretion is sensitive to inhibition of ATP12A.

Candidate Homo sapiens genes, from OCR of the figure and alias matching: TSLP, ST2, IL33, CD4, AHR, STAT6, CCL26
